Organism: Vibrio splendidus LGP32
Source: RegPrecise 3
Regulator type: Transcription factor
Regulation mode: activator (repressor)
Size: 5 genes in 1 operons
Method: comparative genomics reconstruction; positions are relative to the first gene's start codon

Regulated operons:
Operon VCA0262-cusC-cusB-cusA-cusF
  Site: ACCTTACCCTAAGGGGAACGT at -53 (score 5.6)
  VCA0262 (VS_II0513): Conserved hypothetical protein
  cusC (VS_II0514): Heavy metal RND efflux outer membrane protein, CzcC family
  cusB (VS_II0515): Cobalt/zinc/cadmium efflux RND transporter, membrane fusion protein, CzcB family
  cusA (VS_II0516): Cation efflux system protein CusA, transmembrane protein
  cusF (VS_II0517): putative blue copper protein

Regulon: CueR regulon
Biological process: Copper resistance
Effector: Copper ion, (Cu+)
Regulator family: MerR
Regulator locus tag: VS_2283
Regulog: CueR - Vibrionales
